Pathway figure: Schematic presentation showing the HMGB1 release from the nucleus due to the necrotic cell death under oxidative stress conditions
Paper: Concerted action of Nrf2-ARE pathway, MRN complex, HMGB1 and inflammatory cytokines - Implication in modification of radiation damage. Anuranjani, et al. Redox Biol. 2014;2:832-846. PMC4085347, F6

Caption: Schematic presentation showing the HMGB1 release from the nucleus due to the necrotic cell death under oxidative stress conditions. The HMGB1 secretion enhanced the inflammation and initiated a cascade of signal transduction for the release of proinflammatory cytokines. The secreted extracellular HMGB1 molecule structurally consists thiols cysteine residues in its DNA binding A and B domains. The reduced form of HMGB1 acts as chemoattractant for leukocytes recruitment at the inflamed site. Under oxidative stress conditions, extracellular HMGB1 is readily oxidized and primarily forms disulphide linkage between adjacent cysteine molecules 23 and 45 on A-box. The disulphide form of HMGB1 actively stimulates the proinflammatory cytokine production via binding to RAGE receptor [,]. The HMGB1 is itself considered as DAMP molecule because it forms highly inflammatory complex in association with ssDNA, necrotic cell debris, IL-1ß etc. The secreted HMGB1 directly act onto the activated infiltrated immune cells which reach immediately at the necrotic site. The primary infiltered immune cells i.e. neutrophils, macrophages, monocytes possess cell surface receptor for advanced glycation end products (RAGE) specific for HMGB1 binding []. RAGE is a transmembrane receptor protein mainly present on immunoglobulin superfamily. RAGE–HMGB1 complex contributes to the induction of proinflammatory genes and lethal shock signalling []. The complex triggers the activation of NF-kB, ERK, PI3/AKT signalling and stimulates the gene expression of various IL-6, TNF-a, macrophages inflammatory proteins (MIP) 1a and 1ß proteins etc. [,].Cumulative effect of continuous rising oxidative stress as well as of tissue damage leads to the irreversible complete oxidation of all cys residues of HMGB1 A and B boxes. The sulphonic (oxidized) form of HMGB1 modifies its functional activity i.e. abrogates pro-inflammatory cytokine production and chemoattractant property. The oxidized HMGB1 promotes the tissue regeneration and survival response. It was demonstrated invivo and in vitro that complete oxidation of HMGB1 acted as a feedback mechanism to counter the inflammatory activity and tissue damage [,].
